Riboflavin biosynthesis in Bacteroides fragilis (strain ATCC 25285 / DSM 2151 / CCUG 4856 / JCM 11019 / LMG 10263 / NCTC 9343 / Onslow / VPI 2553 / EN-2)

Class: Cofactor biosynthesis

Sub-pathway: 2-hydroxy-3-oxobutyl phosphate from D-ribulose 5-phosphate
Step 1 of 1: Riboflavin biosynthesis protein RibBA, gene ribBA (BF0544), UniProt Q5LHT1, EC 4.1.99.12, 3.5.4.25
  D-ribulose 5-phosphate = (2S)-2-hydroxy-3-oxobutyl phosphate + formate + H(+) [RHEA:18457]
  GTP + 4 H2O = 2,5-diamino-6-hydroxy-4-(5-phosphoribosylamino)-pyrimidine + formate + 2 phosphate + 3 H(+) [RHEA:23704]
  Cofactors: Mg(2+), Mn(2+), Zn(2+)
  Function: Catalyzes the conversion of D-ribulose 5-phosphate to formate and 3,4-dihydroxy-2-butanone 4-phosphate.
  Function: Catalyzes the conversion of GTP to 2,5-diamino-6-ribosylamino-4(3H)-pyrimidinone 5'-phosphate (DARP), formate and pyrophosphate.
  Evidence for the pathway: by sequence model

Sub-pathway: 5-amino-6-(D-ribitylamino)uracil from GTP
Step 1 of 4: Riboflavin biosynthesis protein RibBA, gene ribBA (BF0544), UniProt Q5LHT1, EC 4.1.99.12, 3.5.4.25
  D-ribulose 5-phosphate = (2S)-2-hydroxy-3-oxobutyl phosphate + formate + H(+) [RHEA:18457]
  GTP + 4 H2O = 2,5-diamino-6-hydroxy-4-(5-phosphoribosylamino)-pyrimidine + formate + 2 phosphate + 3 H(+) [RHEA:23704]
  Cofactors: Mg(2+), Mn(2+), Zn(2+)
  Function: Catalyzes the conversion of D-ribulose 5-phosphate to formate and 3,4-dihydroxy-2-butanone 4-phosphate.
  Function: Catalyzes the conversion of GTP to 2,5-diamino-6-ribosylamino-4(3H)-pyrimidinone 5'-phosphate (DARP), formate and pyrophosphate.
  Evidence for the pathway: by sequence model
